Magnesium hydroxide
KEGG compound C07876
Also called: Milk of magnesia

## Properties
* Formula: Mg(OH)2
* Exact mass: 57.9905
* Mol weight: 58.32

## Comment
* Same as: D00731

## Cross-references
* CAS: 1309-42-8
* PubChem: 10078
* ChEBI: 6637
* NIKKAJI: J43.883I
